HEXA (Homo sapiens): relations recorded in Comparative Toxicogenomics Database
Gene-to-gene relations here were derived automatically, often by joining two papers through a shared chemical. They need not mean that one gene acts on the other.

HEXA catalyses a step that follows the step catalysed by PHEX [PMID 11392526, 11805167].
HEXA controls consumption of Phosphorus [PMID 11392526].
HEXA has its expression controlled by FGF2 [PMID 37664457]; INS [PMID 28628672]; NOG [PMID 27188386].
HEXA has its state changed by CYP1B1 [PMID 19666078, 36350155].
HEXA is affected by 1-chloro-2,4-dinitrobenzene; 3-isobutyl-1-methyl-7H-xanthine [PMID 28628672]; CGP 52608 [PMID 28238834]; Resveratrol [PMID 23557933]; Yessotoxin [PMID 30679557]; all-trans-retinoic acid [PMID 33167477]; amiodarone [PMID 25881747]; apigenin [PMID 36350155]; azoxystrobin [PMID 33512557]; benzo[a]pyrene [PMID 27901495]; bis(2-ethylhexyl) phthalate [PMID 20082445]; bisphenol A [PMID 28628672]; bisphenol F [PMID 28628672]; cyclosporin A [PMID 25562108]; deguelin [PMID 33512557]; dexamethasone [PMID 28628672]; diuron [PMID 35967413]; dorsomorphin [PMID 27188386]; indometacin [PMID 28628672]; ivermectin [PMID 32959892]; mercury dibromide [PMID 26272509, 27188386]; methyl methanesulfonate [PMID 23649840]; p-Methoxy-N-methylphenethylamine [PMID 36350155]; pyrimidifen [PMID 33512557]; rotenone [PMID 33512557].
HEXA is affected by sodium arsenite [PMID 20816728]; torkinib [PMID 30679557]; valproic acid [PMID 25064622, 25979313].
HEXA is in a complex with HEXB [PMID 6458607, 11707436, 14681455, 16698036, 25645918]; RORA.